Organism: Photorhabdus laumondii subsp. laumondii (strain DSM 15139 / CIP 105565 / TT01) (Photorhabdus luminescens subsp. laumondii)

Sub-pathway: L-leucine from 3-methyl-2-oxobutanoate
Step 1 of 4: 2-isopropylmalate synthase, gene leuA (plu3673), UniProt Q7N129, EC 2.3.3.13
  3-methyl-2-oxobutanoate + acetyl-CoA + H2O = (2S)-2-isopropylmalate + CoA + H(+) [RHEA:21524]
  Cofactors: Mn(2+)
  Location: Cytoplasm
  Evidence for the pathway: by sequence model
Step 2 of 4: 3-isopropylmalate dehydratase large subunit, gene leuC (plu3675), UniProt Q7N127, EC 4.2.1.33
  (2R,3S)-3-isopropylmalate = (2S)-2-isopropylmalate [RHEA:32287]
  Cofactors: [4Fe-4S] cluster
  Function: Catalyzes the isomerization between 2-isopropylmalate and 3-isopropylmalate, via the formation of 2-isopropylmaleate.
  Evidence for the pathway: by sequence model
Step 2 of 4: 3-isopropylmalate dehydratase small subunit, gene leuD (plu3676), UniProt Q7N126, EC 4.2.1.33
  (2R,3S)-3-isopropylmalate = (2S)-2-isopropylmalate [RHEA:32287]
  Function: Catalyzes the isomerization between 2-isopropylmalate and 3-isopropylmalate, via the formation of 2-isopropylmaleate.
  Evidence for the pathway: by sequence model
Step 3 of 4: 3-isopropylmalate dehydrogenase, gene leuB (plu3674), UniProt Q7N128, EC 1.1.1.85
  (2R,3S)-3-isopropylmalate + NAD(+) = 4-methyl-2-oxopentanoate + CO2 + NADH [RHEA:32271]
  Cofactors: Mg(2+), Mn(2+)
  Location: Cytoplasm
  Function: Catalyzes the oxidation of 3-carboxy-2-hydroxy-4-methylpentanoate (3-isopropylmalate) to 3-carboxy-4-methyl-2-oxopentanoate. The product decarboxylates to 4-methyl-2 oxopentanoate.
  Evidence for the pathway: by sequence model

Pathway: L-leucine biosynthesis (amino-acid biosynthesis) in Photorhabdus laumondii subsp. laumondii (strain DSM 15139 / CIP 105565 / TT01) (Photorhabdus luminescens subsp. laumondii).
